Vibrio Polysaccharide (VPS) Biosynthesis (SEED subsystem)

Functional roles, each with the reactions it catalyses.

UDP-N-acetylglucosamine 2-epimerase (EC 5.1.3.14)
  rxn00292: H2O + UDP-N-acetylglucosamine => UDP + H+ + N-Acetyl-D-mannosamine
  rxn00297: UDP-N-acetylglucosamine <=> UDP-N-acetyl-D-mannosamine
N-acetylmannosaminyltransferase (EC 2.4.1.187)
  rxn03852: UDP-N-acetyl-D-mannosamine + Undecaprenyl diphospho N-acetyl-glucosamine <=> UDP + H+ + N-Acetyl-beta-D-mannosaminyl-1,4-N-acetyl-D- glucosaminyldiphosphoundecaprenol
Serine acetyltransferase (EC 2.3.1.30)
  rxn00423: Acetyl-CoA + L-Serine <=> CoA + O-Acetyl-L-serine

Class: Cell Wall and Capsule > Capsular and extracellular polysacchrides